KDELR3: pathway-derived functional interactions
Reactome functional interaction network. Organism: Homo sapiens.

KDELR3 is acted on by [activation, same complex, shared input] ARFGAP1, ARFGAP3.
KDELR3 is acted on by [activation] ARAP1, ARAP2, ARHGAP5, ARHGAP6, ASAP1, CHN1, GPLD1.
KDELR3 is functionally linked, without direction, to [same complex, shared input] ARCN1, ARF4, ARFGAP2, BNIP1, CENPE, CLTA, CLTB, COPA, COPB1, COPB2, COPE, COPG1, COPG2, COPZ1, COPZ2, GBF1, KIF11, KIF15, KIF18A, KIF22, KIF23, KIF26A, KIF2A, KIF2B, KIF2C, KIF3A, KIF3B, KIF3C, KIF4A, KIF4B, KIF5A, KIFAP3, KLC1, KLC2, NBAS, RAB1B, RACGAP1, RINT1, SEC22B, STX18, TMED10, TMED2, TMED3, TMED7, TMED9, USE1, ZW10.
KDELR3 is functionally linked, without direction, to [same reaction] NCF2.